EC 4.4.1.41: (2S)-3-sulfopropanediol sulfolyase (BRENDA)
MetaCyc pathways: 3-sulfopropanediol degradation III

Protein:
- hpsG (E5Y7I4); Bilophila wadsworthia, Bilophila wadsworthia 3_1_6 [Liu 2020]

Natural substrates and products:
- (2S)-2,3-dihydroxypropane-1-sulfonate -> hydroxyacetone + sulfite; Bilophila wadsworthia, Bilophila wadsworthia 3_1_6 [Liu 2020]

Substrates and products:
- enzyme additionally catalyzes isethionate desulfonation, reaction of EC 4.4.1.38, albeit with much lower activity; Bilophila wadsworthia, Bilophila wadsworthia 3_1_6 [Liu 2020]

KM:
- 13 mM for (2S)-2,3-dihydroxypropane-1-sulfonate (pH 7.5, 23°C); Bilophila wadsworthia [Liu 2020]

kcat:
- 26 s-1 for (2S)-2,3-dihydroxypropane-1-sulfonate (pH 7.5, 23°C); Bilophila wadsworthia [Liu 2020]

kcat/KM:
- 1.9 mM-1 s-1 for (2S)-2,3-dihydroxypropane-1-sulfonate (pH 7.5, 23°C); Bilophila wadsworthia [Liu 2020]

Function:
- physiological function (DHPS-sulfolyase HpsG in sulfate- and sulfite-reducing bacteria catalyzes C-S cleavage to release sulfite for use as a terminal electron acceptor in respiration, producing H2S. HpsG is a glycerol dehydratase family glycyl radical enzyme and can be activated by anaerobically reconstituted HpsH); Bilophila wadsworthia [Liu 2020]

Crystal structure:
- structure in complex with (2S)-2,3-dihydroxypropane-1-sulfonate, to 2.2 A resolution. The space group C121 crystals contain four monomers per asymmetric unit; Bilophila wadsworthia [Liu 2020]

Names used:
- DHPS-sulfolyase; Bilophila wadsworthia [Liu 2020]
- HMPREF0179_02149; Bilophila wadsworthia [Liu 2020]
- hpsG; Bilophila wadsworthia [Liu 2020]

References:
[Liu 2020] Liu, J.; Wei, Y.; Lin, L.; Teng, L.; Yin, J.; Lu, Q.; Chen, J.; Zheng, Y.; Li, Y.; Xu, R.; Zhai, W.; Liu, Y.; Liu, Y.; Cao, P.; Ang, E.; Zhao, H.; Yuchi, Z.; Zhang, Y. Two radical-dependent mechanisms for anaerobic degradation of the globally abundant organosulfur compound dihydroxypropanesulfonate (2020), Proc. Natl. Acad. Sci. USA, 117, 15599 .